MNXR136612: rll_512

Reaction: D-alanyl-D-galactosyl-poly(glycerol phosphate) + a 1,2-diacyl-3-O-(beta-D-Glc-(1->6)-beta-D-Glc)-sn-glycerol = Leu-Thr-Ala + H2O
Not balanced or not checked.
Compounds:
- D-alanyl-D-galactosyl-poly(glycerol phosphate) (MNXM11269; seedM:cpd16240)
- a 1,2-diacyl-3-O-(beta-D-Glc-(1->6)-beta-D-Glc)-sn-glycerol (MNXM732841; chebi:76264), C17H26O15*2, charge 0, SMILES [*]C(=O)OC[C@H](CO[C@@H]1O[C@H](CO[C@@H]2O[C@H](CO)[C@@H](O)[C@H](O)[C@H]2O)[C@@H](O)[C@H](O)[C@H]1O)OC([*])=O
- Leu-Thr-Ala (MNXM12140; chebi:73572), C13H25N3O5, charge 0, SMILES CC(C)C[C@H](N)C(=O)N[C@H](C(=O)N[C@@H](C)C(=O)O)[C@@H](C)O
- H2O (WATER; mnx:WATER), H2O, charge 0, SMILES [H]O[H]

The same reaction in each source database:
- ModelSEED rxn11315 (rll_512): Diglucosyl-diacylglycerol + D-alanyl-D-galactosyl-poly(glycerol phosphate) = H2O + LTA
